EC 2.3.1.37: 5-aminolevulinate synthase (BRENDA) (part 4 of 6)
Reaction: succinyl-CoA + glycine = 5-aminolevulinate + CoA + CO2

Protein in Homo sapiens: studied in [Bishop 1990, Jordan 1972, Ferreira 1995b, Shoolingin-Jordan 2003, Guberman 2005, Abu-Farha 2005, Martini 2007, du Plessis 2009, Kaneko 2009, Dwyer 2009, Zhang 2011, Kadirvel 2012, Yien 2017]; 2 isoforms ALAS-1 and ALAS-2, a houskeeping form and an erythroid-specific form [Dailey 1997]; ALAS1 (P13196) (isoform ALAS1) [Dailey 2005]; major splice variant of enzyme isoform ALAS2, expression in Escherichia coli [Cox 2004]; ALAS2 (P22557) [Han 2008, Huang 2010, Fratz-Berilla 2017, Barman-Aksoezen 2019]; ALAS2 (P22557) (erythroid-specific gene ALAS2; erythroid-specific gene hALAS2) [Fratz 2015]; ALAS2 (P22557) (gene alas2) [Bishop 2013]
Reaction and mechanism in Homo sapiens: succinyl-CoA + glycine = 5-aminolevulinate + CoA + CO2 (mechanism) [Jordan 1972, Ferreira 1995b]
Natural substrates and products in Homo sapiens: succinyl-CoA + glycine -> 5-aminolevulinate + CoA + CO2 (rate-limiting enzyme of heme biosynthesis) [Bishop 1990, Jordan 1972]; succinyl-CoA + glycine -> 5-aminolevulinate + CoA + CO2 (key enzyme in tetrapyrrole biosynthesis) [Jordan 1972, Dailey 1997]; succinyl-CoA + glycine -> 5-aminolevulinate + CoA + CO2 (regulatory mechanisms in hepatic and erythroid cells) [Ferreira 1995b]; enzyme deficiency causes X-linked sideroblastic anemia [Dailey 1997]; succinyl-CoA + glycine -> 5-aminolevulinate + CoA + CO2 (ALAS2 synthesizes heme specifically for haemoglobin) [Abu-Farha 2005]; succinyl-CoA + glycine -> 5-aminolevulinate + CoA + CO2 [Fratz 2015, Fratz-Berilla 2017, Barman-Aksoezen 2019, Yien 2017]; succinyl-CoA + glycine <=> 5-aminolevulinate + CoA + CO2 [Bishop 2013]
Substrates and products in Homo sapiens: succinyl-CoA + glycine -> 5-aminolevulinate + CoA + CO2 [Bishop 1990, Dailey 1997, Kadirvel 2012]; acetyl-CoA + glycine -> ? (at 2% the rate of the reaction with succinyl-CoA) [Jordan 1972]; alpha-glutamyl-CoA + glycine -> 6-amino-5-oxohexanoate + CoA + CO2 (at 9% the rate of the reaction with succinyl-CoA) [Jordan 1972]; succinyl-CoA + glycine => 5-aminolevulinate + CoA + CO2 (absolute requirement for glycine) [Jordan 1972]; succinyl-CoA-monomethyl ester + glycine -> 5-aminolevulinic acid methyl ester + CoA + CO2 (at 80% the rate of the reaction with succinyl-CoA) [Jordan 1972]; succinyl-CoA + glycine -> 5-aminolevulinate + CoA + CO2 (absolutely specific for glycine) [Ferreira 1995b]; succinyl-CoA + glycine -> 5-aminolevulinate + CoA + CO2 (first and rate-limiting step of heme biosynthesis. Repression of 5-aminolevulinate synthase gene by the potent tumor promoter, TPA, involves multiple signal transduction pathways) [Guberman 2005]
Cofactors in Homo sapiens: pyridoxal 5'-phosphate [Bishop 1990, Jordan 1972, Kadirvel 2012, Fratz-Berilla 2017, Barman-Aksoezen 2019, Yien 2017]; pyridoxal 5'-phosphate (required) [Ferreira 1995b, Dailey 1997]; pyridoxal 5'-phosphate (dependent on, succinyl-CoA binding effects the cofactor-binding site of wild-type and mutant enzymes and induces distinct changes to the chiral environment of the cofactor, overview) [Fratz 2015]; pyridoxal 5'-phosphate (dependent on, wild-type Km is 0.0000215 nM, Km values of mutant enzymes are between 0.0000062 nM and 0.00065 nM) [Bishop 2013]
Metals and ions in Homo sapiens: Iron (regulation of erythroid-specific isoform ALAS-2 via 5'-iron responsive element, i.e. IRE) [Dailey 1997]
Activators (+) in Homo sapiens: ClpX (the mitochondrial AAA+ unfoldase ClpX participates in both heme-dependent degradation of the enzyme and its activation) [Yien 2017]
Inhibitors (-) in Homo sapiens: 2-oxoglutarate [Jordan 1972]; Aminomethylphosphonate [Jordan 1972]; ferroheme [Jordan 1972]; hemin [Jordan 1972]; hemoglobin [Jordan 1972]; metalloporphyrins (containing Co2+, Zn2+ or Mg2+) [Jordan 1972]; myoglobin [Jordan 1972]; pyruvate [Jordan 1972]; hemin (inhibition of the import of the enzyme into the mitochondrial matrix) [Ferreira 1995b]; protoheme (feed-back inhibition, non-specific isoform ALAS-1) [Dailey 1997]; 1,1-Dimethylhydrazine (about 75% residual activity at 0.01 mM) [Fratz-Berilla 2017]; isoniazid (about 25% residual activity at 0.01 mM. Isoniazid directly inhibits the enzyme, noncompetitively or uncompetitively. about 0.4 mM pyridoxal 5'-phosphate and PMP reduce the effect of isoniazid on isoform ALAS2 inhibition) [Fratz-Berilla 2017]; Pyrazinamide (about 85% residual activity at 0.01 mM) [Fratz-Berilla 2017]
Ki in Homo sapiens: 0.0012 mM for isoniazid (apparent value, pH and temperature not specified in the publication) [Fratz-Berilla 2017]
KM in Homo sapiens: Michaelis-Menten steady-state kinetics, two-step sequential kinetic mechanism , and thermodynamics. Both the reaction for wild-type hALAS2 and those for the X-linked protoporphyria variants comprised a single kinetic step associated with quinonoid intermediate formation followed by one decay step. Rates for the two steps range from 9.8-14.3/s and from 1.37-1.97 s for the reactions of the XLPP variants, whereas those for the wild-type hALAS2-catalyzed reaction are 6.6/s and 0.70/s [Fratz 2015]; 0.0357 mM for succinyl-CoA (pH 7.4, 37°C, recombinant mutant DELTAAGTG) [Bishop 2013]; 0.0398 mM for succinyl-CoA (pH 7.4, 37°C, recombinant mutant DELTAAT) [Bishop 2013]; 0.0401 mM for succinyl-CoA (pH 7.4, 37°C, recombinant mutant DELTAG) [Bishop 2013]; 0.0407 mM for succinyl-CoA (pH 7.4, 37°C, recombinant wild-type enzyme) [Bishop 2013]; 7.5 mM for glycine (pH 7.4, 37°C, recombinant mutant DELTAAGTG) [Bishop 2013]; 7.7 mM for glycine (pH 7.4, 37°C, recombinant mutant F557X) [Bishop 2013]; 9.3 mM for glycine (pH 7.4, 37°C, recombinant wild-type enzyme) [Bishop 2013]; 12 mM for glycine (pH 7.4, 37°C, recombinant mutant Q548X) [Bishop 2013]; 13 mM for glycine (pH 7.4, 37°C, recombinant mutant DELTAAT) [Bishop 2013]; 13.5 mM for glycine (pH 7.4, 37°C, recombinant mutant DELTAG) [Bishop 2013]; 36.3 mM for succinyl-CoA (pH 7.4, 37°C, recombinant mutant F557X) [Bishop 2013]; 52.4 mM for succinyl-CoA (pH 7.4, 37°C, recombinant mutant Q548X) [Bishop 2013]
Specific activity in Homo sapiens: various tissues, overview [Jordan 1972]
Function in Homo sapiens: physiological function (silencing by shRNA results in a decrease in iron-induced expression of band 3 protein) [Huang 2010]; evolution (vertebrate genomes encode two highly conserved, but differentially expressed, ALAS genes, a housekeeping gene (ALAS1)5,6 and an erythroid-specific gene (ALAS2)) [Fratz 2015]; malfunction (mutations in the C-terminal region of human erythroid-specific enzyme ALAS are associated with X-linked protoporphyria, a disease characterized by extreme photosensitivity, with elevated blood concentrations of free protoporphyrin IX and zinc protoporphyrin. The protein conformational transition step associated with product release is predominantly affected, because the mutations alter the microenvironment of the pyridoxal 5'-phosphate cofactor, which undergoes further and specific alterations upon succinyl-CoA binding. This results in enhanced activities of the XLPP mutant enzyme variants due to accelerations in the rate at which the product 5-aminolevulinate is released from the enzyme. The erythroid 5-aminolevulinate synthase mutations disrupt the conformational equilibrium. Molecular mechanism, overview) [Fratz 2015]; metabolism (the enzyme catalyzes the first and rate-limiting step of heme formation) [Fratz 2015]; the N-terminal region, designated as region 2 and encoded by exons 3 and 4 of the human ALAS2 gene, is not required for activity and contains an heme-regulatory motif [Fratz 2015]; physiological function (the extended C-terminus of wild-type mammalian ALAS2 provides a regulatory role that allows for allosteric modulation of activity, thereby controlling the rate of erythroid heme biosynthesis, regulation of 5-aminolevulinate synthase is at the origin of balanced heme production in mammals) [Fratz 2015]; malfunction (X-linked protoporphyria is a erythropoietic porphyria due to gain-of-function mutations in the erythroid-specific aminolevulinate synthase gene (ALAS2). Two exon 11 small deletions, c.1699_1670DELTAAT and c.1706_1709DELTAAGTG (DELTAAGTG), that prematurely truncate or elongate the ALAS2 polypeptide, are reported to increase enzymatic activity 20 to 40fold, causing the erythroid accumulation of protoporphyrins, cutaneous photosensitivity and liver disease) [Bishop 2013]; malfunction (enzyme mutations are associated with two different blood disorders, X-linked sideroblastic anemia and X-linked protoporphyria) [Fratz-Berilla 2017]
Expression in Homo sapiens: up-regulated (analysis of the 5' regulatory region of 5-aminolevulinate synthase gene in variegate porphyria patients heterozygous for the causative R59W mutation in the protoporphyrinogen oxidase gene. In the presence of estrogen and ERalpha, the wild-type -853C/-1253T allele induces a 47% increase in transcription, while the -853T/-1253A double mutant allele showed a 35% increase in transcription. The highest induction is observed for the mutant -853T/1253T allele generating an increase of 66%) [du Plessis 2009]; up-regulated (increased expression of erythroid specific 5-aminolevulinate synthase ALAS2 and gamma-globin mRNAs after 48 h of hypoxia. Exogenous TGF-beta1 induces hemoglobinization and the expression of ALAS2 mRNA in YN-1-0-A cells, but not of c-globin and mitoferrin mRNAs. A specific inhibitor of intracellular TGF-b signaling markedly reduces the degree of the hypoxia-mediated increase in the expression of ALAS2 mRNA in YN-1-0-A cells) [Kaneko 2009]; down-regulated (the relative expression of ALAS1 mRNA, the first and rate-limiting enzyme for heme biosynthesis under normal physiological conditions, is significantly reduced by nearly 90% in patients with Alzheimer's disease compared to control. The relative expression of porphobilinogen deaminase mRNA, the third enzyme in the heme synthesis pathway and a secondary rate-limiting enzyme in heme biosynthesis, is also significantly reduced by nearly 60% in brain of patients with Alzheimer's disease and significantly related to apolipoprotein E genotype. The relative expression of aminolevulinate dehydratase mRNA, the second and a non-rate-limiting enzyme for heme biosynthesis, is unchanged between the two groups) [Dwyer 2009]; down-regulated (HIF1R knockdown by RNA interference decreased the level of ALAS2 expression. In silico analysis reveal three potential hypoxia-response elements (HREs) that are located 611, 621, and 741 bp downstream of the ALAS2 gene) [Zhang 2011]; up-regulated (under hypoxic conditions, significantly increased ALAS2 mRNA and protein levels are detected in K562 cells and erythroid induction cultures of CD34+ hematopoietic stem/progenitor cells) [Zhang 2011]; up-regulated (elevated mRNA and protein levels of isoform ALAS2 are observed among patients with erythropoietic protoporphyria. Iron deprivation increases the amount of isoform ALAS2 mRNA) [Barman-Aksoezen 2019]; up-regulated (the presence of low-activity mitochondrial AAA+ unfoldase CLPX increases the posttranslational stability of the enzyme, causing increased protein level) [Yien 2017]
Localisation in Homo sapiens: microsome [Jordan 1972]; mitochondrion [Jordan 1972, Ferreira 1995b, Cox 2004, Fratz 2015]; synthesized in microsomes and then migrates to the mitochondria [Jordan 1972]
Source tissue in Homo sapiens: erythrocyte (enzyme in erythrocytes is genetically distinct from that in other tissue) [Bishop 1990]; erythrocyte [Jordan 1972, Ferreira 1995b, Huang 2010]; liver [Jordan 1972, Ferreira 1995b]; enzyme is synthezised in the cytosol as the precursor protein and then imported into the mitochondria matrix and cleaved to the mature enzyme, the targeting information is encoded in nonoverlapping regions of the presequence [Ferreira 1995b, Dailey 1997]; reticulocyte [Cox 2004]; Hep-G2 cell [Guberman 2005]; K-562 cell (ALAS2 is expressed exclusively in erythroid cells) [Abu-Farha 2005]; A-549 cell (sodium butyrate treatment activates ALAS2 gene transcription) [Han 2008]; HEK-293T cell (sodium butyrate treatment activates ALAS2 gene transcription) [Han 2008]; K-562 cell (sodium butyrate treatment activates ALAS2 gene transcription) [Han 2008]; NCI-H295R cell (rapid stimulation of ALA-s mRNA by ACTH which acts through cyclic AMP) [Martini 2007]; YN-1 cell [Kaneko 2009]; erythroid cell (erythroid induction cultures of CD34+ hematopoietic stem/progenitor cells) [Zhang 2011]; K-562 cell [Zhang 2011, Barman-Aksoezen 2019]; erythroid cell [Fratz 2015, Fratz-Berilla 2017, Barman-Aksoezen 2019, Yien 2017]; HeLa cell [Fratz-Berilla 2017]
Post-translational modification in Homo sapiens: two heme-binding motifs in the leader sequence, as well as one present in the N-terminus of the mature enzyme, function in vivo in the heme-regulated translocation of enzyme [Dailey 2005]; proteolytic modification (first 49 amino acids of enzyme pre-protein are mitochondrial targeting sequence) [Cox 2004]; ALAS2 is hydroxylated under normoxic conditions [Abu-Farha 2005]; ubiquitinylation (ALAS2 appears to be ubiquitinated as rapidly as at is produced) [Abu-Farha 2005]
Variants in Homo sapiens: analysis of the 5' regulatory region of 5-aminolevulinate synthase gene in variegate porphyria patients heterozygous for the causative R59W mutation in the protoporphyrinogen oxidase gene. In the presence of estrogen and ERalpha, the wild-type -853C/-1253T allele induces a 47% increase in transcription, while the -853T/-1253A double mutant allele showed a 35% increase in transcription. The highest induction is observed for the mutant -853T/1253T allele generating an increase of 66% [du Plessis 2009]; M567I (mutant shows 25% of wild-type activity, while its half-life is longer than that of wild-type) [Kadirvel 2012]; the deletion of 33 amino acids at C-terminal end results in higher catalytic activity both in vitro and in vivo with the longer half-life compared to wild-type [Kadirvel 2012]; S568G (mutant shows decreased catalytic activity in vitro (20% compared to wild-type), but a higher half-life compared to those of wild-type ALAS2) [Kadirvel 2012]; V562A (mutant shows a higher catalytic activity in vitro, but a shorter half-life in vivo compared to those of wild-type ALAS2) [Kadirvel 2012]; generation of X-linked protoporphyria-related deletion mutants delAT and delAGTG, the mutant delAGTG has a significantly increased affinity for the glycine substrate [Fratz 2015]; Q548X (site-directed mutagenesis, an X-linked protoporphyria-related mutant) [Fratz 2015]; F557X (site-directed mutagenesis, a ALAS2 exon 11, c.1670-1671TC>GA mutation) [Bishop 2013]; generation of two deletion mutants DELTAAT and DELTAAGTG enzymes. Compared to the purified wild-type enzyme, the deletion mutants show 1.8 and 3.1fold increased activity,respectively, compared to the wild-type enzyme [Bishop 2013]; Q548X (naturally occuring mutation involved in X-linked protoporphyria, 1.6fold increased activity compared to the wild-type enzyme. The increased activity Q548X enzyme does not bind to succinyl-CoA synthetase) [Bishop 2013]
Subunits in Homo sapiens: two heme-binding motifs in the leader sequence, as well as one present in the N-terminus of the mature enzyme, function in vivo in the heme-regulated translocation of enzyme [Dailey 2005]; three-dimensional structural model of enzyme, comparison with Rhodobacter sphaeroides enzyme. Mapping of a range of human mutants that give rise to X-linked sideroblastic anemia [Shoolingin-Jordan 2003]; splice variant lacking exon 4-encoded sequence produces a functional enzyme with slightly reduced activity compared to full-length enzyme. Interaction of both full-length enzyme and splice variant lacking exon 4-encoded sequence with succinyl CoA synthase [Cox 2004]; homodimer (tertiary structures of wild-type and mutant enzymes, overview) [Fratz 2015]; x * 54000, recombinant wild-type enzyme, SDS-PAGE, x * 52000, recombinant mutant F557X, SDS-PAGE [Bishop 2013]; x * 57300, calculated from amino acid sequence [Fratz-Berilla 2017]
Molecular weight in Homo sapiens: amino acid sequence alignment [Ferreira 1995b]; 52000 Da (x * 54000, recombinant wild-type enzyme, SDS-PAGE, x * 52000, recombinant mutant F557X, SDS-PAGE) [Bishop 2013]; 54000 Da (x * 54000, recombinant wild-type enzyme, SDS-PAGE, x * 52000, recombinant mutant F557X, SDS-PAGE) [Bishop 2013]
pH optimum in Homo sapiens: 7.4 (assay at) [Bishop 2013]
Temperature optimum in Homo sapiens: 37 °C (assay at) [Bishop 2013]
Thermal stability in Homo sapiens: t1/2 is 48.6°C, 52.5°C, 49.9°C, and 51.4°C for wild-type hALAS2, delAT, delAGTG, and Q548X, respectively [Fratz 2015]; comparison of thermostability of wild-type and mutant ALAS2 aApoenzymes, overview [Bishop 2013]; 45 °C (t1/2 of the wild-type is 11.7 min, and t1/2 of mutant enzymes are between 3.8 and 12.8 min) [Bishop 2013]
Stability in Homo sapiens: short half-life [Dailey 1997]
Oxidation stability in Homo sapiens: ALAS2 is broken down under normoxic conditions by the proteasome [Abu-Farha 2005]
Cloning in Homo sapiens: liver and erythroid enzyme [Ferreira 1995b]; expressed in eukaryotic cells [Kadirvel 2012]; gene ALAS2, expression of N-terminally His-tagged wild-type enzyme, deletion mutants delAT and delAGTG, and mutant Q548X in Escherichia coli strain BL21(DE3), transient expression of the wild-type enzyme in HeLa cells [Fratz 2015]; recombinant expression of MBP-fusion wild-type and mutant enzymes [Bishop 2013]; expressed in Escherichia coli BL21(DE3) cells [Fratz-Berilla 2017]
Purification in Homo sapiens: recombinant MBP-fusion wild-type and mutant enzymes 29-114fold by amylose affinity chromatography and gel filtration [Bishop 2013]; nickel affinity chromatography column chromatography [Fratz-Berilla 2017]
Application in Homo sapiens: medicine (three-dimensional structural model of enzyme, mapping of a range of human mutants that give rise to X-linked sideroblastic anemia) [Shoolingin-Jordan 2003]; medicine (hypoxia induces the expression of TGF-beta1 and mitoferrin mRNAs through separate mechanisms in erythroid cells. TGF-beta1 subsequently induces erythroidspecific 5-aminolevulinate synthase ALAS2 expression) [Kaneko 2009]; medicine (the relative expression of ALAS1 mRNA, the first and rate-limiting enzyme for heme biosynthesis under normal physiological conditions, is significantly reduced by nearly 90% in patients with Alzheimer's disease compared to control. The relative expression of porphobilinogen deaminase mRNA, the third enzyme in the heme synthesis pathway and a secondary rate-limiting enzyme in heme biosynthesis, is also significantly reduced by nearly 60% in brain of patients with Alzheimer's disease and significantly related to apolipoprotein E genotype. The relative expression of aminolevulinate dehydratase mRNA, the second and a non-rate-limiting enzyme for heme biosynthesis, is unchanged between the two groups) [Dwyer 2009]
Names used in Homo sapiens: ALAS2 [Abu-Farha 2005, Han 2008, Zhang 2011, Kadirvel 2012, Bishop 2013, Fratz-Berilla 2017, Barman-Aksoezen 2019]; ALA-S [Martini 2007]; sigma-aminolevulinate synthase [Zhang 2011]; 5-aminolevulinate synthase [Kadirvel 2012]; ALAS [Fratz 2015, Yien 2017]; erythroid-specific 5-aminolevulinate synthase [Bishop 2013]; aminolevulinic acid synthase 2 [Barman-Aksoezen 2019]; delta-aminolevulinic acid synthase 2 [Barman-Aksoezen 2019]; delta-aminolevulinate synthase [Yien 2017]

Protein in Gallus gallus: animals after acetylphenylhydrazine-induced anemia [Ades 1988]; studied in [Borthwick 1986, Jordan 1972, Whiting 1976, Borthwick 1983, Ferreira 1995b]; 2 isoforms ALAS-1 and ALAS-2, a houskeeping form and an erythroid-specific form [Dailey 1997]
Reaction and mechanism in Gallus gallus: succinyl-CoA + glycine = 5-aminolevulinate + CoA + CO2 (mechanism) [Jordan 1972, Ferreira 1995b]
Natural substrates and products in Gallus gallus: succinyl-CoA + glycine -> 5-aminolevulinate + CoA + CO2 (rate-limiting enzyme of heme biosynthesis) [Borthwick 1986, Jordan 1972]; succinyl-CoA + glycine -> 5-aminolevulinate + CoA + CO2 (key enzyme in tetrapyrrole biosynthesis) [Jordan 1972, Dailey 1997]; succinyl-CoA + glycine -> 5-aminolevulinate + CoA + CO2 (regulatory mechanisms in hepatic and erythroid cells) [Ferreira 1995b]
Substrates and products in Gallus gallus: succinyl-CoA + glycine -> 5-aminolevulinate + CoA + CO2 [Ades 1988, Borthwick 1986, Whiting 1976, Borthwick 1983, Dailey 1997]; acetyl-CoA + glycine -> ? (at 2% the rate of the reaction with succinyl-CoA) [Jordan 1972]; alpha-glutamyl-CoA + glycine -> 6-amino-5-oxohexanoate + CoA + CO2 (at 9% the rate of the reaction with succinyl-CoA) [Jordan 1972]; succinyl-CoA + glycine => 5-aminolevulinate + CoA + CO2 (absolute requirement for glycine) [Jordan 1972]; succinyl-CoA-monomethyl ester + glycine -> 5-aminolevulinic acid methyl ester + CoA + CO2 (at 80% the rate of the reaction with succinyl-CoA) [Jordan 1972]; succinyl-CoA + glycine -> 5-aminolevulinate + CoA + CO2 (absolutely specific for glycine) [Ferreira 1995b]
Cofactors in Gallus gallus: pyridoxal 5'-phosphate [Ades 1988, Borthwick 1986, Jordan 1972, Borthwick 1983]; pyridoxal 5'-phosphate (required) [Whiting 1976, Ferreira 1995b, Dailey 1997]
Metals and ions in Gallus gallus: Ca2+ (optimal at concentration of 50 mM, inhibition above 200 mM) [Whiting 1976]; Li+ (optimal at 0.5 M, not inhibitory up to 1 M) [Whiting 1976]; Li+ (in Mg2+-containing medium: at 100 mM no effect on activity, higher concentrations are totally inhibitory) [Whiting 1976]; Mg2+ (optimal at concentration of 50 mM, inhibition above 200 mM) [Whiting 1976]; Na+ (optimal at 0.5 M, not inhibitory up to 1 M) [Whiting 1976]; Na+ (in Mg2+-containing medium: at 100 mM no effect on activity, higher concentrations are totally inhibitory) [Whiting 1976]; Iron (regulation of erythroid-specific isoform ALAS-2 via 5'-iron responsive element, i.e. IRE) [Dailey 1997]
Activators (+) in Gallus gallus: 2-allyl-2-isopropylacetamide (strong induction of enzyme in liver) [Jordan 1972, Ferreira 1995b]
Inhibitors (-) in Gallus gallus: hemin [Ades 1988, Jordan 1972, Whiting 1976]; 2-oxoglutarate [Jordan 1972]; aminomalonate [Jordan 1972]; Aminomethylphosphonate [Jordan 1972]; beta-Alanine [Jordan 1972]; cyanide [Jordan 1972]; Diethyl aminomalonate [Jordan 1972]; ethanolamine [Jordan 1972]; ferroheme [Jordan 1972]; hemoglobin [Jordan 1972]; Isobutylamine [Jordan 1972]; L-alanine [Jordan 1972]; L-cysteine [Jordan 1972]; L-Penicillamine [Jordan 1972]; L-threonine [Jordan 1972]; metalloporphyrins (containing Co2+, Zn2+ or Mg2+) [Jordan 1972]; myoglobin [Jordan 1972]; p-mercuribenzoate [Jordan 1972]; pyruvate [Jordan 1972]; divalent cations (Mg2+ or Ca2+: optimal at concentration of 50 mM, inhibition above 200 mM) [Whiting 1976]; monovalent cations (Na+ or Li+: optimal at 0.5 M, not inhibitory up to 1 M) [Whiting 1976]; p-chloromercuribenzoate [Whiting 1976]; hemin (inhibition of the import of the enzyme into the mitochondrial matrix) [Ferreira 1995b]; protoheme (feed-back inhibition, non-specific isoform ALAS-1) [Dailey 1997]
Ki in Gallus gallus: 0.035 mM for hemin [Whiting 1976]
KM in Gallus gallus: 0.013 mM for succinyl-CoA [Ades 1988]; 4 mM for glycine [Ades 1988]; overview [Jordan 1972]
Specific activity in Gallus gallus: 0.58 µmol/min/mg (purified enzyme) [Borthwick 1986, Borthwick 1983]; various tissues, overview [Jordan 1972]
Localisation in Gallus gallus: mitochondrion [Ades 1988, Borthwick 1986, Jordan 1972, Borthwick 1983, Ferreira 1995b]; mitochondrial inner membrane (loosely bound) [Borthwick 1986]; mitochondrial matrix [Borthwick 1986]
Source tissue in Gallus gallus: blood (cells) [Ades 1988]; embryo [Borthwick 1986, Whiting 1976, Borthwick 1983]; liver (fetal) [Borthwick 1986, Whiting 1976, Borthwick 1983]; erythrocyte [Jordan 1972, Ferreira 1995b]; liver [Jordan 1972, Ferreira 1995b]; enzyme is synthezised in the cytosol as the precursor protein and then imported into the mitochondria matrix and cleaved to the mature enzyme, the targeting information is encoded in nonoverlapping regions of the presequence [Ferreira 1995b, Dailey 1997]
Subunits in Gallus gallus: dimer (2 * 62200, SDS-PAGE) [Ades 1988]; dimer (2 * 49000, SDS-PAGE) [Whiting 1976]; x * 68000, possibly degraded enzyme, SDS-PAGE [Borthwick 1983]; dimer [Dailey 1997]
Molecular weight in Gallus gallus: 62200 Da (2 * 62200, SDS-PAGE) [Ades 1988]; 115000 Da (gel filtration) [Ades 1988]; 49000 Da (2 * 49000, SDS-PAGE) [Whiting 1976]; 87000 Da (gel filtration) [Whiting 1976]; 68000 Da (x * 68000, possibly degraded enzyme, SDS-PAGE) [Borthwick 1983]; amino acid sequence alignment [Ferreira 1995b]
pH optimum in Gallus gallus: 7-8 [Ades 1988]
Temperature optimum in Gallus gallus: 37 °C (assay at) [Borthwick 1986]
Stability in Gallus gallus: enzyme is susceptible to proteolytic degradation during isolation, tendency to form aggregates [Ferreira 1995b]; short half-life [Dailey 1997]
Storage in Gallus gallus: -195°C, following an initial loss of 20% of activity due to freeze-thawing the enzyme loses no further activity for at least 6 months [Borthwick 1986]; 4°C, 50 mM Tris-HCl, 100 mM glycine, 0.1 mM pyridoxal 5'-phosphate, 1 mM dithioerythritol, pH 7.6, 5 mM 5'-AMP, stable for at least 4 months [Borthwick 1986]; -15°C, 20 mM potassium phosphate buffer, pH 7.6, 1 mM dithioerythritol, 0.01 mM pyridoxal 5'-phosphate, 30% loss of activity after 2 weeks [Whiting 1976]; 4°C, 20 mM potassium phosphate buffer, pH 7.6, 1 mM dithioerythritol, 0.01 mM pyridoxal 5'-phosphate, 20% loss of activity after 2 weeks [Whiting 1976]
Cloning in Gallus gallus: cDNA from erythroid genetic library [Ferreira 1995b]
Purification in Gallus gallus: partial [Ades 1988]

References:
[Bishop 1990] Bishop, D.F.; Henderson, A.S.; Astrin, K.H. Human delta-aminolevulinate synthase: assignment of the housekeeping gene to 3p21 and the erythroid-specific gene to the X chromosome (1990), Genomics, 7, 207-214.
[Ades 1988] Ades, I.Z.; Friedland, D.M. Properties of chicken erythrocyte delta-aminolevulinate synthase (1988), Int. J. Biochem., 20, 965-969.
[Borthwick 1986] Borthwick, I.A.; Srivastava, G.; Pirola, B.A.; May, B.K.; Elliott, W.H. Purification of hepatic mitochondrial 5-aminolevulinate synthase (1986), Methods Enzymol., 123, 395-401.
[Jordan 1972] Jordan, P.M.; Shemin, D. delta-Aminolevulinic acid synthetase (1972), The Enzymes, 3rd Ed. (Boyer, P. D. , ed. ), 7, 339-356.
[Whiting 1976] Whiting, M.J.; Granick, S. delta-Aminolevulinic acid synthase from chick embryo liver mitochondria. I. Purification and some properties (1976), J. Biol. Chem., 251, 1340-1346.
[Borthwick 1983] Borthwick, I.A.; Srivastava, G.; Brooker, J.D.; May, B.K.; Elliott, W.H. Purification of 5-aminolaevulinate synthase from liver mitochondria of chick embryo (1983), Eur. J. Biochem., 129, 615-620.
[Ferreira 1995b] Ferreira, G.C.; Gong, J. 5-Aminolevulinate synthase and the first step of heme biosynthesis (1995), J. Bioenerg. Biomembr., 27, 151-159.
[Dailey 1997] Dailey, H.A.; Dailey, T.A. Expression and purification of mammalian 5-aminolevulinate synthase (1997), Methods Enzymol., 281, 336-340.
[Dailey 2005] Dailey, T.A.; Woodruff, J.H.; Dailey, H.A. Examination of mitochondrial protein targeting of haem synthetic enzymes: in vivo identification of three functional haem-responsive motifs in 5-aminolaevulinate synthase (2005), Biochem. J., 386, 381-386.
[Shoolingin-Jordan 2003] Shoolingin-Jordan, P.M.; Al-Daihan, S.; Alexeev, D.; Baxter, R.L.; Bottomley, S.S.; Kahari, I.D.; Roy, I.; Sarwar, M.; Sawyer, L.; Wang, S.F. 5-Aminolevulinic acid synthase: mechanism, mutations and medicine (2003), Biochim. Biophys. Acta, 1647, 361-366.
[Cox 2004] Cox, T.C.; Sadlon, T.J.; Schwarz, Q.P.; Matthews, C.S.; Wise, P.D.; Cox, L.L.; Bottomley, S.S.; May, B.K. The major splice variant of human 5-aminolevulinate synthase-2 contributes significantly to erythroid heme biosynthesis (2004), Int. J. Biochem. Cell Biol., 36, 281-295.
[Guberman 2005] Guberman, A.S.; Scassa, M.E.; Canepa, E.T. Repression of 5-aminolevulinate synthase gene by the potent tumor promoter, TPA, involves multiple signal transduction pathways (2005), Arch. Biochem. Biophys., 436, 285-296.
[Abu-Farha 2005] Abu-Farha, M.; Niles, J.; Willmore, W.G. Erythroid-specific 5-aminolevulinate synthase protein is stabilized by low oxygen and proteasomal inhibition (2005), Biochem. Cell Biol., 83, 620-630.
[Han 2008] Han, L.; Zhong, Y.; Huang, B.; Han, L.; Pan, L.; Xu, X.; Wang, X.; Huang, B.; Lu, J. Sodium butyrate activates erythroid-specific 5-aminolevulinate synthase gene through Sp1 elements at its promoter (2008), Blood Cells Mol. Dis., 41, 148-153.
[Martini 2007] Martini, C.N.; Romero, D.G.; Yanes, L.L.; Vila, M.d.e.l..C. Induction of 5-aminolevulinate synthase by activators of steroid biosynthesis (2007), Life Sci., 81, 19-25.
[Huang 2010] Huang, Q.; Li, J.; Feng, W.; Xu, Y.; Huang, Z.; Lv, S.; Zhou, H.; Gao, L. Erythroid 5-aminolevulinate synthase mediates the upregulation of membrane band 3 protein expression by iron (2010), Cell Biochem. Funct., 28, 122-125.
[du Plessis 2009] du Plessis, N.; Kimberg, M.; Zaahl, M.G.; Sadie, A.; Venter, M.; van der Merwe, L.; Louw, A.; Warnich, L. Functional analysis of the 5 regulatory region of the 5-aminolevulinate synthase (ALAS1) gene in response to estrogen (2009), Cell. Mol. Biol., 55, 20-30.
[Kaneko 2009] Kaneko, K.; Furuyama, K.; Aburatani, H.; Shibahara, S. Hypoxia induces erythroid-specific 5-aminolevulinate synthase expression in human erythroid cells through transforming growth factor-beta signaling (2009), FEBS J., 276, 1370-1382.
[Dwyer 2009] Dwyer, B.E.; Smith, M.A.; Richardson, S.L.; Perry, G.; Zhu, X. Down-regulation of aminolevulinate synthase, the rate-limiting enzyme for heme biosynthesis in Alzheimers disease (2009), Neurosci. Lett., 460, 180-184.
[Zhang 2011] Zhang, F.L.; Shen, G.M.; Liu, X.L.; Wang, F.; Zhao, H.L.; Yu, J.; Zhang, J.W. Hypoxic induction of human erythroid-specific sigma-aminolevulinate synthase mediated by hypoxia-inducible factor 1 (2011), Biochemistry, 50, 1194-1202.
[Kadirvel 2012] Kadirvel, S.; Furuyama, K.; Harigae, H.; Kaneko, K.; Tamai, Y.; Ishida, Y.; Shibahara, S. The carboxyl-terminal region of erythroid-specific 5-aminolevulinate synthase acts as an intrinsic modifier for its catalytic activity and protein stability (2012), Exp. Hematol., 40, 477-486.e1.
[Fratz 2015] Fratz, E.J.; Clayton, J.; Hunter, G.A.; Ducamp, S.; Breydo, L.; Uversky, V.N.; Deybach, J.C.; Gouya, L.; Puy, H.; Ferreira, G.C. Human erythroid 5-aminolevulinate synthase mutations associated with X-linked protoporphyria disrupt the conformational equilibrium and enhance product release (2015), Biochemistry, 54, 5617-5631.
[Bishop 2013] Bishop, D.F.; Tchaikovskii, V.; Nazarenko, I.; Desnick, R.J. Molecular expression and characterization of erythroid-specific 5-aminolevulinate synthase gain-of-function mutations causing X-linked protoporphyria (2013), Mol. Med., 19, 18-25.
[Fratz-Berilla 2017] Fratz-Berilla, E.J.; Breydo, L.; Gouya, L.; Puy, H.; Uversky, V.N.; Ferreira, G.C. Isoniazid inhibits human erythroid 5-aminolevulinate synthase Molecular mechanism and tolerance study with four X-linked protoporphyria patients (2017), Biochim. Biophys. Acta, 1863, 428-439 .
[Barman-Aksoezen 2019] Barman-Aksoezen, J.; Halloy, F.; Iyer, P.S.; Schuemperli, D.; Minder, A.E.; Hall, J.; Minder, E.I.; Schneider-Yin, X. Delta-aminolevulinic acid synthase 2 expression in combination with iron as modifiers of disease severity in erythropoietic protoporphyria (2019), Mol. Genet. Metab., 128, 304-308 .
[Yien 2017] Yien, Y.Y.; Ducamp, S.; van der Vorm, L.N.; Kardon, J.R.; Manceau, H.; Kannengiesser, C.; Bergonia, H.A.; Kafina, M.D.; Karim, Z.; Gouya, L.; Baker, T.A.; Puy, H.; Phillips, J.D.; Nicolas, G.; Paw, B.H. Mutation in human CLPX elevates levels of delta-aminolevulinate synthase and protoporphyrin IX to promote erythropoietic protoporphyria (2017), Proc. Natl. Acad. Sci. USA, 114, E8045-E8052 .